PPM1K: pathway-derived functional interactions
Reactome functional interaction network. Organism: Homo sapiens.

- PPM1K acts on [catalysis] BCKDHA, BCKDHB, DBT, DLD.